Organism: Escherichia coli O157:H7 (strain EC4115 / EHEC)

Sub-pathway: L-seryl-tRNA(Sec) from L-serine and tRNA(Sec)
Step 1 of 1: Serine--tRNA ligase, gene serS (ECH74115_1055), UniProt B5YT28, EC 6.1.1.11
  tRNA(Ser) + L-serine + ATP = L-seryl-tRNA(Ser) + AMP + diphosphate + H(+) [RHEA:12292]
  tRNA(Sec) + L-serine + ATP = L-seryl-tRNA(Sec) + AMP + diphosphate + H(+) [RHEA:42580]
  Location: Cytoplasm
  Function: Catalyzes the attachment of serine to tRNA(Ser). Is also able to aminoacylate tRNA(Sec) with serine, to form the misacylated tRNA L-seryl-tRNA(Sec), which will be further converted into selenocysteinyl-tRNA(Sec).
  Evidence for the pathway: by sequence model

Sub-pathway: selenocysteinyl-tRNA(Sec) from L-seryl-tRNA(Sec) (bacterial route)
Step 1 of 1: L-seryl-tRNA(Sec) selenium transferase, gene selA (ECH74115_4962), UniProt B5YW91, EC 2.9.1.1
  L-seryl-tRNA(Sec) + selenophosphate + H(+) = L-selenocysteinyl-tRNA(Sec) + phosphate [RHEA:22728]
  Cofactors: pyridoxal 5'-phosphate
  Location: Cytoplasm
  Evidence for the pathway: by sequence model

Pathway: selenocysteinyl-tRNA(Sec) biosynthesis (aminoacyl-trna biosynthesis) in Escherichia coli O157:H7 (strain EC4115 / EHEC).
